# MMP-9-TIMP-1-LRP complex

Organism: Homo sapiens

## Subunits
Prolow-density lipoprotein receptor-related protein 1 (LRP1, UniProt Q07954). Endocytic receptor involved in endocytosis and in phagocytosis of apoptotic cells. Required for early embryonic development. Involved in cellular lipid homeostasis. Involved in the plasma clearance of chylomicron remnants and activated LRPAP1 (alpha 2-macroglobulin), as well as the local metabolism of complexes between plasminogen activators and their endogenous inhibitors. May modulate cellular events, such as APP metabolism, kinase-dependent intracellular signaling, neuronal calcium signaling as well as neurotransmission
Matrix metalloproteinase-9 (MMP9, UniProt P14780), EC 3.4.24.35. May play an essential role in local proteolysis of the extracellular matrix and in leukocyte migration. Could play a role in bone osteoclastic resorption. Cleaves KiSS1 at a Gly-|-Leu bond. Cleaves type IV and type V collagen into large C-terminal three quarter fragments and shorter N-terminal one quarter fragments. Degrades fibronectin but not laminin or Pz-peptide
Metalloproteinase inhibitor 1 (TIMP1, UniProt P01033). Metalloproteinase inhibitor that functions by forming one to one complexes with target metalloproteinases, such as collagenases, and irreversibly inactivates them by binding to their catalytic zinc cofactor. Acts on MMP1, MMP2, MMP3, MMP7, MMP8, MMP9, MMP10, MMP11, MMP12, MMP13 and MMP16. Does not act on MMP14. Also functions as a growth factor that regulates cell differentiation, migration and cell death and activates cellular signaling cascades via CD63 and ITGB1. Plays a role in integrin signaling. Mediates erythropoiesis in vitro; but, unlike IL3, it is species-specific, stimulating the growth and differentiation of only human and murine erythroid progenitors.